Pi4ka: innate immunity interactions
Curated in InnateDB. Organism: Mus musculus.

- Complex of 291 interactors (physical association; G3bp1 rna, Mug1 rna, Sepsecs rna, Kif24 rna, Rtn3 rna, Tmem210 rna, Bpifb5 rna, Bcas1 rna, Mamld1 rna, 4933411K16Rik rna, Mfge8 rna, Tead3 rna, Cope rna, P4htm rna, Dnttip1 rna, Rab11fip2 rna, Dnajc10 rna, Src rna, Fbxo28 rna, Fstl4 rna, Mrpl15 rna, Zc3h10 rna, Mob3b rna, Mt4 rna, Bdkrb1 rna, Hmox1 rna, 6030452D12Rik rna, Ubr3 rna, Ikbke rna, Ctnna1 rna, Dcaf7 rna, Kndc1 rna, Camk1g rna, Dcaf5 rna, Hira rna, Ranbp2 rna, Kpnb1 rna, Mink1 rna, BC025446 rna, 1700019G17Rik rna, Ddx17 rna, Taar9 rna, Pgf rna, Mapk8ip2 rna, Rps2 rna, Slc25a4 rna, Chid1 rna, Slc25a1 rna, Pycrl rna, Tmprss3 rna, Gm6460 rna, Draxin rna, Tnxb rna, Fus rna, Rangap1 rna, Stk17b rna, Gtpbp6 rna, Fgfr4 rna, Miox rna, 2310061C15Rik rna, Tnrc6c rna, Nlrc5 rna, Epn1 rna, Dlst rna, Neu1 rna, Asb13 rna, Rere rna, Luc7l2 rna, Srsf1 rna, Ccnc rna, Ebf4 rna, Chd4 rna, Mknk2 rna, Hadh rna, Scarf2 rna, 2310036O22Rik rna, Acsf2 rna, Cxcr4 rna, Ddi2 rna, Mtch2 rna, Zfp692 rna, Ifngr2 rna, March6 rna, Rundc3a rna, Snhg3 rna, Kpna2 rna, Sox15 rna, BC005537 rna, Hdac10 rna, Pcsk7 rna, Npm3 rna, Pfkl rna, Gabarap rna, Serpina10 rna, Ddx51 rna, Sdk2 rna, Csnk1g2 rna, Pi4ka rna, Rnf115 rna, Sumo3 rna, Gnpat rna, Masp2 rna, Tbrg4 rna, Vamp2 rna, Sdf2l1 rna, Alg9 rna, Cth rna, Parvg rna, Tssk5 rna, Sh3rf1 rna, Zranb2 rna, Sec24c rna, Recql5 rna, Psmd6 rna, Parl rna, Rsl24d1 rna, Rnf5 rna, Mdn1 rna, Rab4b rna, Rexo1 rna, Thumpd3 rna, Atp13a2 rna, Pou2af1 rna, Timm23 rna, Chd3 rna, Tmbim6 rna, Ifrd2 rna, Srsf5 rna, Gnas rna, Smg5 rna, Hnrnpab rna, Mal rna, Pex19 rna, Srpr rna, Rnf4 rna, Olfr1163 rna, Traf2 rna, Bap1 rna, Aspa rna, Shisa5 rna, Acaca rna, Ddx50 rna, Olfr684 rna, Rbx1 rna, Coq6 rna, Dtnb rna, Eif4g1 rna, Morc2a rna, Opn5 rna, Anapc2 rna, Lrrc33 rna, Rabggtb rna, Pdia6 rna, Tcf3 rna, Glt8d1 rna, Wdr61 rna, Inhbb rna, Adnp2 rna, Ilf3 rna, Ubp1 rna, Ranbp3 rna, R3hdm1 rna, Mcm7 rna, Xrn2 rna, Hiat1 rna, Mcm4 rna, Pa2g4 rna, P2rx4 rna, Dand5 rna, Slc29a1 rna, Elovl1 rna, Ccna2 rna, Rbm38 rna, Dtymk rna, Appbp2 rna, ORF61 rna, Mef2d rna, Mkrn1 rna, Tkt rna, Ddx49 rna, Dgkz rna, Amy1 rna, Nat10 rna, Ankzf1 rna, Cabin1 rna, Ptp4a2 rna, Lactb2 rna, Pml rna, Imp3 rna, Polr2d rna, Bst2 rna, Emd rna, 2010204K13Rik rna, D4Wsu53e rna, Lrrc71 rna, Rcl1 rna, Arhgap23 rna, Ahcy rna, Bhlhe40 rna, Cyb5r1 rna, Bag3 rna, Ivns1abp rna, Lphn1 rna, Ak2 rna, Spcs3 rna, Tug1 rna, Nedd8 rna, B4galt1 rna, Pitpnm2 rna, 2410001C21Rik rna, Actc1 rna, Rasal1 rna, Rnf123 rna, TDPOZ1 rna, 1300001I01Rik rna, Xrcc6bp1 rna, Rer1 rna, Cyb5b rna, Pcnp rna, Stmn1 rna, Nup62 rna, Gna11 rna, Ncapd2 rna, Dpp7 rna, Vipas39 rna, Arfgap1 rna, Cd72 rna, Mll2 rna, Klhdc2 rna, Mll3 rna, Rmnd1 rna, 2810008D09Rik rna, Wdr77 rna, Slc35c2 rna, Tlk2 rna, Pdcd6 rna, Irf3 rna, Rgl2 rna, Rrnad1 rna, Clk1 rna, BC005624 rna, Zcchc17 rna, Fermt3 rna, Dync1li1 rna, Ing4 rna, Ace rna, Mettl22 rna, Tef rna, Dnaja3 rna, Pafah1b3 rna, Pdcd11 rna, Atp2a1 rna, Sall1 rna, Ctsa rna, Atg4d rna, Rbm6 rna, Slc25a12 rna, Psmb7 rna, Dctn2 rna, Ino80 rna, Chtop rna, Fbxl3 rna, Bmi1 rna, Csnk1d rna, Arl1 rna, Clcn4-2 rna, Tuba3a rna, Oxct1 rna, Trim25 rna, Tbc1d23 rna, Pnp rna, Mbtd1 rna, Trim11 rna, Akt3 rna, Kif1c rna, Prpsap1 rna, Smap2 rna, Larp1 rna, Olfr456 rna, Supt4h1 rna, Spata2 rna, Uhrf1bp1l rna, Sae1 rna). rna immunoprecipitation, B cell, spleen, PMID 23553835